CHRNA2: pathway-derived functional interactions
Reactome functional interaction network. Organism: Homo sapiens.

- CHRNA2 is functionally linked, without direction, to [same complex] CHRNA7, CHRNB3.